glucuronate-1-phosphate uridylyltransferase
Rhea reaction RHEA:16325

Enzyme classification: EC 2.7.7.44, glucuronate-1-phosphate uridylyltransferase
Equation: 1-phospho-alpha-D-glucuronate + UTP + H(+) = UDP-alpha-D-glucuronate + diphosphate
Participants:
- 1-phospho-alpha-D-glucuronate [1-phosphonato-α-D-glucuronate(3−)]: CHEBI:57897; formula C6H8O10P, charge -3; SMILES O=C([O-])[C@H]1O[C@H](OP(=O)([O-])[O-])[C@H](O)[C@@H](O)[C@@H]1O
- UTP [UTP(4−)]: CHEBI:46398; formula C9H11N2O15P3, charge -4; SMILES O=c1ccn([C@@H]2O[C@H](COP(=O)([O-])OP(=O)([O-])OP(=O)([O-])[O-])[C@@H](O)[C@H]2O)c(=O)[nH]1
- H(+) [hydron]: CHEBI:15378; formula H, charge 1; SMILES [H+]
- UDP-alpha-D-glucuronate [UDP-α-D-glucuronate(3−)]: CHEBI:58052; formula C15H19N2O18P2, charge -3; SMILES O=C([O-])[C@H]1O[C@H](OP(=O)([O-])OP(=O)([O-])OC[C@H]2O[C@@H](n3ccc(=O)[nH]c3=O)[C@H](O)[C@@H]2O)[C@H](O)[C@@H](O)[C@@H]1O
- diphosphate [diphosphate(3−)]: CHEBI:33019; formula HO7P2, charge -3; SMILES O=P([O-])([O-])OP(=O)([O-])O
Reaction SMILES (left to right): O=C([O-])[C@H]1O[C@H](OP(=O)([O-])[O-])[C@H](O)[C@@H](O)[C@@H]1O.O=C1C=CN([C@@H]2O[C@H](COP(=O)([O-])OP(=O)([O-])OP(=O)([O-])[O-])[C@@H](O)[C@H]2O)C(=O)N1.[H+]>>O=C1C=CN([C@@H]2O[C@H](COP(=O)([O-])OP(=O)([O-])O[C@H]3O[C@H](C(=O)[O-])[C@@H](O)[C@H](O)[C@H]3O)[C@@H](O)[C@H]2O)C(=O)N1.O=P([O-])([O-])OP(=O)([O-])O
Status: approved, chemically balanced.
Gene Ontology function: GO:0047350 glucuronate-1-phosphate uridylyltransferase activity
Cross-references: MetaCyc 2.7.7.44-RXN; KEGG R01381

Literature: PMID:5570433
